Tetraisopropylpyrophosphamide
Erythrocebus patas, Comparative Toxicogenomics Database, MeSH D013770

Interactions in context:
- Tetraisopropylpyrophosphamide inhibits the reaction [BCHE protein results in increased hydrolysis of Succinylcholine] (PMID 4985882)
